MNXR102840: PIK4 18 2 18 2

Reaction: Pail hs 18 2 18 2 + ATP = Pail4p hs 18 2 18 2 + ADP
Not balanced or not checked.
Compounds:
- Pail hs 18 2 18 2 (MNXM147541; biggM:pail_hs_18_2_18_2)
- ATP (MNXM3; chebi:30616), C10H12N5O13P3, charge -4, SMILES NC1=NC=NC2=C1N=CN2[C@@H]1O[C@H](COP(=O)([O-])OP(=O)([O-])OP(=O)([O-])[O-])[C@@H](O)[C@H]1O
- Pail4p hs 18 2 18 2 (MNXM147574; biggM:pail4p_hs_18_2_18_2)
- ADP (MNXM40333; chebi:456216), C10H12N5O10P2, charge -3, SMILES NC1=NC=NC2=C1N=CN2[C@@H]1O[C@H](COP(=O)([O-])OP(=O)([O-])[O-])[C@@H](O)[C@H]1O

The same reaction in each source database:
- BiGG PIK4_18_2_18_2 (PIK4 18 2 18 2): ADP C10H12N5O10P2 + H+ + Pail4p hs 18 2 18 2[c] = ATP C10H12N5O13P3 + Pail hs 18 2 18 2[c]
